# FapR regulon

Organism: Staphylococcus aureus subsp. aureus N315
Source: RegPrecise 3
Regulator type: Transcription factor
Regulation mode: repressor
Size: 8 genes in 4 operons
Method: comparative genomics reconstruction; positions are relative to the first gene's start codon

Regulated operons:
Operon fabI
  Site: TTTATTAAAAAGTCATAAT at -111 (score 4.7)
  fabI (SA0869): enoyl-(acyl carrier protein) reductase
Operon fabH-fabF
  Site: ATTAATACCTGGTATTAAA at -44 (score 6.3)
  fabH (SA0842): 3-oxoacyl-[acyl-carrier-protein] synthase III
  fabF (SA0843): 3-oxoacyl-[acyl-carrier-protein] synthase II
Operon perR
  Site: ATTTATAGTAAGTAATAAT at -49 (score 4.8)
  perR (SA1678): peroxide-responsive repressor PerR
Operon fapR-plsX-fabD-fabG
  Site: TTTAAGACTAGGTACTAAA at -36 (score 6)
  fapR (SA1071): transcriptional regulator of fatty acid biosynthesis
  plsX (SA1072): fatty acid/phospholipid synthesis protein PlsX
  fabD (SA1073): malonyl CoA-acyl carrier protein transacylase
  fabG (SA1074): 3-oxoacyl-(acyl-carrier protein) reductase

Biological process: Fatty acid biosynthesis
Effector: Malonyl-CoA; Malonyl-ACP
Regulator family: FapR
Regulator locus tag: SA1071
Regulog: FapR - Staphylococcaceae
